Organism: Homo sapiens

Regulation collected from pathway and interaction resources:
TGFBR1 (TGF-beta receptor type-1) activates (majority of sources) or inhibits [this gene product] [ACSN, BEL-Large-Corpus, Cui2007, HINT, HPRD, HPRD-phos, InnateDB, KEGG, Kinexus, NetPath, PhosphoPoint, PhosphoSite, REACH, RLIMS-P, SIGNOR, SPIKE, SignaLink3, Sparser, Wang, iPTMnet, phosphoELM; PMID 10678166, 11133108, 11274345, 11278410, 11792802, 14557817, 15548370, 16474430, 17934056, 19010789, 19920116, 20060931, 20519943, 21614932, 21900405, 9311995, 9865696, 18511908, 25872870, 8980228, 9346908, 9892009, 9525694, 15134444, 9136927, 9346966, 9463378, 15212693, 23221174, 26057631, 27808010, 30093905, 10973958, 10085140, 11744690, 12220225, 14625308, 15104092, 16024789, 9235954, 12957874, 15350225, 18988627, 21071413, 23331499]
[this gene product] ([this gene product]) activates [this gene product] [CancerCellMap, HINT, HPRD, InnateDB, Lit-BM-17, NetPath, SIGNOR, SPIKE; PMID 12191474, 12760775, 9311995, 9346966, 10615055, 11779503, 15350224, 30321401, 33323411, 9111321, 15761153, 18729074, 12700238, 10199400, 10485843, 10878024, 10890911, 11160896, 11438668, 11555647, 11691834, 11804592, 12191473, 12374795, 12650946, 15084259, 15496141, 15888125, 17510063, 18568018, 9346908, 9865696, 9670020]
TGFBR2 (TGF-beta receptor type-2) activates [this gene product] [ACSN, BEL-Large-Corpus, InnateDB, NetPath, REACH, SPIKE, Wang; PMID 10678166, 11133108, 11274345, 11278410, 11792802, 14557817, 15548370, 16474430, 17934056, 19010789, 19920116, 20060931, 20519943, 21614932, 21900405, 9311995, 9865696, 8980228, 9463378, 15178549, 30093905, 15104092]
MAPK3 (Mitogen-activated protein kinase 3) activates (majority of sources) or inhibits [this gene product] [ACSN, BEL-Large-Corpus, HPRD, HPRD-phos, NCI-PID, PhosphoNetworks, PhosphoPoint, PhosphoSite, REACH, SIGNOR, SignaLink3, dbPTM, iPTMnet, phosphoELM; PMID 10197981, 12193595, 16156666, 18775330, 8226933, 8388392, 9604935, 11027280, 18491316, 18691976, 19413330, 19651622, 20068231, 17081983, 33676893, 15212693, 19115199, 32210029, 9620846, 18988627, 23331499]
SKI (Ski oncogene) activates (majority of sources) or inhibits [this gene product] [BioGRID, CancerCellMap, Cui2007, HINT, HPRD, InnateDB, IntAct, Lit-BM-17, NetPath, SIGNOR, SPIKE, SignaLink3, Wang; PMID 10485843, 10575014, 12732634, 12764135, 12874272, 17283070, 19032343, 26977879, 29588413, 33416497, 33961781, 18729074, 14699069, 20959473, 21149449, 22442258, 25670202, 12793438, 21071413, 23331499]
PAK2 (Serine/threonine-protein kinase PAK 2) acts on [this gene product] [PhosphoSite, REACH, Sparser, iPTMnet; PMID 11043574, 11879191, 12145287, 15134444, 15731757, 16641152, 19540220, 22393057, 24244313, 25727005, 31911557, 33636181, 33664492, 8980228, 9346908, 9346966, 25332839, 31586040, 32210029]
EP300 (Histone acetyltransferase p300) activates (majority of sources) or inhibits [this gene product] [CancerCellMap, HINT, HPRD, Lit-BM-17, NetPath, SPIKE, SignaLink3, Wang; PMID 10199400, 9679056, 11264182, 11371641, 12237408, 15623506, 21988832, 12958365, 16027720, 17074756, 17469772, 19171760, 7878020, 8047140, 9169454, 21269274, 23331499]
FKBP1A (Peptidyl-prolyl cis-trans isomerase FKBP1A) inhibits [this gene product] [NCI-PID, Wang; PMID 10615055, 10777621, 11163210, 11278251, 11583628, 12034739, 12151385, 12356868, 12429842, 12717440, 15356634, 9215638, 9335507, 9346908, 9463378, 9679059, 9865696]
ZFYVE9 (Zinc finger FYVE domain-containing protein 9) activates [this gene product] [CancerCellMap, Cui2007, HINT, HPRD, InnateDB, IntAct, KEGG, Lit-BM-17, NetPath, SIGNOR, SPIKE, SignaLink3, Wang; PMID 9865696, 10615055, 15613484, 17272273, 18511908, 33961781, 15231748, 18729074, 11094085, 15356634, 16916642, 23687300, 20515759, 11243848, 18988627, 21071413, 23331499]
FOXH1 (Forkhead box protein H1) activates [this gene product] [CancerCellMap, Cui2007, HINT, HPRD, HuRI, IntAct, Lit-BM-17, NetPath, SIGNOR, SPIKE, SignaLink3, Wang; PMID 9702198, 9858566, 12732634, 15084259, 15750622, 9288972, 9389648, 11371641, 32296183, 10199400, 10938097, 16916642, 21828274, 12374795, 12191473, 23331499]
SKIL (Ski-like protein) activates (majority of sources) or inhibits [this gene product] [CancerCellMap, Cui2007, HINT, HPRD, InnateDB, Lit-BM-17, NetPath, SIGNOR, SPIKE, SignaLink3; PMID 10531062, 11691834, 12426322, 12764135, 33961781, 15231748, 18729074, 16959829, 22442258, 25059663, 15221015, 15496141, 17510063, 18334480, 12793438, 23331499]
TGFB1 (Transforming growth factor beta-1 proprotein) activates [this gene product] [ACSN, REACH, RLIMS-P, Wang; PMID 10678166, 11133108, 11278410, 11792802, 14557817, 15548370, 16474430, 17934056, 19010789, 19920116, 20519943, 21900405, 9311995, 9865696, 23831640, 24075003]
MAPK1 (Mitogen-activated protein kinase 1) activates (majority of sources) or inhibits [this gene product] [ACSN, CancerCellMap, HPRD, KEGG, NCI-PID, PhosphoPoint, PhosphoSite, SIGNOR, SignaLink3, iPTMnet, phosphoELM; PMID 10197981, 12193595, 16156666, 18775330, 8226933, 8388392, 9604935, 11027280, 20659902, 27153775, 31995604, 34504019, 9620846, 18988627, 23331499]
SMURF2 (E3 ubiquitin-protein ligase SMURF2) activates (majority of sources) or inhibits [this gene product] [BioGRID, DIP, HINT, HPRD, InnateDB, IntAct, Lit-BM-17, NetPath, SIGNOR, SPIKE, SignaLink3, Wang; PMID 35379779, 35509688, 20937913, 11016919, 11158580, 11389444, 22045334, 15231748, 18729074, 15221015, 19122240, 19620243, 27447855, 14507671, 23331499]
SMAD3 (SMAD family member 3) activates [this gene product] [ACSN, Cui2007, HINT, HPRD, InnateDB, IntAct, Lit-BM-17, NetPath, SPIKE, Wang; PMID 11013220, 33961781, 9111321, 9311995, 18729074, 21988832, 12543979, 12700238, 26186194, 15084259]
CREBBP (Histone lysine acetyltransferase CREBBP) activates [this gene product] [HINT, HPRD, Lit-BM-17, SPIKE, Wang; PMID 15750622, 17283070, 33323411, 9679056, 15231748, 16751102, 18003620, 20403362, 17074756]
ACVR1B (Activin receptor type-1B) activates [this gene product] [HPRD, HPRD-phos, KEGG, PhosphoPoint, PhosphoSite, SIGNOR, SignaLink3, iPTMnet, phosphoELM; PMID 9892009, 9346908, 11389842, 14517293, 18988627, 23331499]
ERBIN (Erbin) activates (majority of sources) or inhibits [this gene product] [Cui2007, HINT, HPRD, InnateDB, NetPath, SPIKE, SignaLink3, Wang; PMID 12650946, 17591701, 18729074, 18003620, 23331499]
SMAD7 (SMAD family member 7) activates (majority of sources) or inhibits [this gene product] [Cui2007, KEGG, SignaLink3, Wang; PMID 17438144, 21071413, 23331499, 9892009, 9892110]
SMURF1 (E3 ubiquitin-protein ligase SMURF1) activates [this gene product] [Cui2007, Lit-BM-17, SPIKE, SignaLink3, Wang; PMID 15221015, 15231748, 20207742, 10458166, 23331499]
TRIM33 (E3 ubiquitin-protein ligase TRIM33) activates [this gene product] [HINT, IntAct, NetPath, SIGNOR, SPIKE, SignaLink3; PMID 19135894, 20603019, 16751102, 18003620, 23331499]
LEMD3 (Inner nuclear membrane protein Man1) inhibits [this gene product] [HINT, HPRD, InnateDB, KEGG, Lit-BM-17; PMID 15489854, 30321401, 33961781, 18729074]
MAP2K1 (Dual specificity mitogen-activated protein kinase kinase 1) acts on [this gene product] [PhosphoSite; PMID 10197981, 11027280, 12193595, 17081983]
NEDD4L (E3 ubiquitin-protein ligase NEDD4-like) inhibits [this gene product] [HINT, Lit-BM-17, NetPath, SIGNOR, SPIKE; PMID 19917253, 15231748, 26555259, 15496141]
PPM1A (Protein phosphatase 1A) inhibits (majority of sources) or activates [this gene product] [DEPOD, HPRD, NCI-PID, NetPath, SIGNOR, SPIKE, SignaLink3, Wang; PMID 16751101, 25026293, 18988627, 23331499]
SMAD6 (SMAD family member 6) activates (majority of sources) or inhibits [this gene product] [KEGG, SignaLink3, Wang; PMID 21071413, 23331499, 9256479, 9892110]
WWP1 (NEDD4-like E3 ubiquitin-protein ligase WWP1) activates [this gene product] [InnateDB, NetPath, SignaLink3; PMID 15946939, 15221015, 15359284, 23331499]
DAB2 (Disabled homolog 2) activates [this gene product] [CancerCellMap, Cui2007, HPRD, NetPath, SPIKE, SignaLink3, Wang; PMID 11387212, 16713569, 23331499]
GSK3B (Glycogen synthase kinase-3 beta) acts on [this gene product] [InnateDB, NetworKIN, RLIMS-P; PMID 18952601, 17570479, 23077590]
KAT2A (Histone acetyltransferase KAT2A) activates [this gene product] [SIGNOR, SignaLink3; PMID 15009097, 11058129, 23331499]
KAT2B (Histone acetyltransferase KAT2B) activates [this gene product] [BioGRID, CancerCellMap, Cui2007, HPRD, NetPath, SIGNOR, SPIKE, Wang; PMID 34576109, 11058129, 17074756]
MAP3K1 (Mitogen-activated protein kinase kinase kinase 1) activates [this gene product] [SIGNOR, SignaLink3, Wang; PMID 10647776, 10085121, 23331499]
MTMR4 (Phosphatidylinositol-3,5-bisphosphate 3-phosphatase MTMR4) activates (majority of sources) or inhibits [this gene product] [SIGNOR, SignaLink3; PMID 20061380, 20704570, 23331499]
NUP214 (Nuclear pore complex protein Nup214) activates [this gene product] [CancerCellMap, Cui2007, HPRD, NetPath, SPIKE, SignaLink3, Wang; PMID 12191473, 12917407, 23331499]
PAK4 (Serine/threonine-protein kinase PAK 4) inhibits [this gene product] [REACH, RLIMS-P, SIGNOR, Sparser, iPTMnet; PMID 23934187, 28007610, 28542136]
RANBP3 (Ran-binding protein 3) activates (majority of sources) or inhibits [this gene product] [SIGNOR, SignaLink3; PMID 19289081, 20704570, 23331499]
RNF111 (E3 ubiquitin-protein ligase Arkadia) activates (majority of sources) or inhibits [this gene product] [NetPath, SIGNOR, SignaLink3; PMID 17510063, 17341133, 23331499]
TGIF1 (Homeobox protein TGIF1) inhibits [this gene product] [CancerCellMap, Cui2007, HPRD, Lit-BM-17, NetPath, SPIKE, Wang; PMID 10199400, 11371641, 18511908]
ACVR1C (Activin receptor type-1C) activates [this gene product] [KEGG, SignaLink3, Wang, iPTMnet; PMID 23331499, 9920806]
CALM1 (Calmodulin-1) inhibits [this gene product] [NCI-PID, Wang; PMID 12193595, 9620846]
CALM2 (Calmodulin-2) inhibits [this gene product] [NCI-PID, Wang; PMID 12193595, 9620846]
CALM3 (Calmodulin-3) inhibits [this gene product] [NCI-PID, Wang; PMID 12193595, 9620846]
CDK2 (Cyclin-dependent kinase 2) inhibits [this gene product] [NetworKIN, PhosphoPoint, RLIMS-P, SIGNOR, iPTMnet; PMID 17570479, 19201832]
CREBBP+EP300+KAT2B complex activates [this gene product] [SIGNOR; PMID 15009097, 17074756]
CTDSP1 (Carboxy-terminal domain RNA polymerase II polypeptide A small phosphatase 1) inhibits (majority of sources) or activates [this gene product] [DEPOD, NCI-PID, SIGNOR, Wang; PMID 17035229, 17085434]
CTDSP2 (Carboxy-terminal domain RNA polymerase II polypeptide A small phosphatase 2) inhibits (majority of sources) or activates [this gene product] [DEPOD, NCI-PID, SIGNOR, Wang; PMID 17035229, 17085434]
CTDSPL (CTD small phosphatase-like protein) inhibits (majority of sources) or activates [this gene product] [DEPOD, NCI-PID, SIGNOR, Wang; PMID 17035229, 17085434]
HGS (Hepatocyte growth factor-regulated tyrosine kinase substrate) activates [this gene product] [Cui2007, HPRD, NetPath, SignaLink3, Wang; PMID 11094085, 23331499]
ITCH (E3 ubiquitin-protein ligase Itchy homolog) activates [this gene product] [SIGNOR, SignaLink3; PMID 15350225, 23331499]
MAPK11 (Mitogen-activated protein kinase 11) activates (majority of sources) or inhibits [this gene product] [SIGNOR, SignaLink3; PMID 20820849, 23331499]
MAPK8 (Mitogen-activated protein kinase 8) acts on [this gene product] [HPRD, NetworKIN, PhosphoPoint; PMID 15326485, 17570479]
MYC (Myc proto-oncogene protein) activates [this gene product] [CancerCellMap, HINT, HPRD, Lit-BM-17, NetPath, SPIKE, SignaLink3, Wang; PMID 11804592, 23331499]
NUP153 (Nuclear pore complex protein Nup153) activates [this gene product] [CancerCellMap, Cui2007, HPRD, NetPath, SPIKE, SignaLink3, Wang; PMID 12191473, 23331499]
PML (Protein PML) activates [this gene product] [SIGNOR, SignaLink3, Wang; PMID 15356634, 23331499]
PPP2CA (Serine/threonine-protein phosphatase 2A catalytic subunit alpha isoform) activates [this gene product] [SignaLink3; PMID 20704570, 23331499]
SMAD9 (SMAD family member 9) inhibits [this gene product] [HINT, HPRD, KEGG, SPIKE; PMID 33961781, 15231748]
WWTR1 (WW domain-containing transcription regulator protein 1) activates [this gene product] [NetPath, SIGNOR; PMID 18568018, 21084559]
ACVR2A (Activin receptor type-2A) activates [this gene product] [SIGNOR; PMID 34003511]
ACVR2B (Activin receptor type-2B) activates [this gene product] [SIGNOR; PMID 21966641]
ARAF (Serine/threonine-protein kinase A-Raf) inhibits [this gene product] [SIGNOR; PMID 23591895]
BMPR1B (Bone morphogenetic protein receptor type-1B) acts on [this gene product] [HPRD, PhosphoSite, iPTMnet, phosphoELM; PMID 9136927]
CAMK2A (Calcium/calmodulin-dependent protein kinase type II subunit alpha) inhibits [this gene product] [Cui2007, HPRD, HPRD-phos, NCI-PID, PhosphoPoint, PhosphoSite, SIGNOR, SPIKE, Wang, iPTMnet; PMID 11027280]
CAMK2B (Calcium/calmodulin-dependent protein kinase type II subunit beta) acts on [this gene product] [dbPTM; PMID 11879191]
CDK4 (Cyclin-dependent kinase 4) acts on [this gene product] [HPRD, PhosphoPoint; PMID 15241418]
CREBBP+EP300 complex activates [this gene product] [SIGNOR; PMID 17074756]
GREB1 (Protein GREB1) inhibits [this gene product] [SIGNOR; PMID 31462641]
GRK2 (G protein-coupled receptor kinase 2) acts on [this gene product] [PhosphoSite, iPTMnet; PMID 16121194]
HDAC1 (Histone deacetylase 1) inhibits [this gene product] [CancerCellMap, HPRD, NetPath, Wang; PMID 10199400]
HDAC2 (Histone deacetylase 2) inhibits [this gene product] [Lit-BM-17, Wang; PMID 20195357]
HIPK2 (Homeodomain-interacting protein kinase 2) acts on [this gene product] [HPRD, PhosphoPoint; PMID 12874272]
INSR (Insulin receptor) acts on [this gene product] [HPRD, Lit-BM-17, PhosphoPoint; PMID 9092546]
IRAK2 (Interleukin-1 receptor-associated kinase-like 2) acts on [this gene product] [HPRD, PhosphoPoint; PMID 15761153]
MAPK9 (Mitogen-activated protein kinase 9) acts on [this gene product] [HPRD, PhosphoPoint; PMID 15326485]
NUAK2 (NUAK family SNF1-like kinase 2) acts on [this gene product] [HPRD, PhosphoPoint; PMID 15761153]
PAK1 (Serine/threonine-protein kinase PAK 1) acts on [this gene product] [HPRD, PhosphoPoint; PMID 15761153]
PIAS3 (E3 SUMO-protein ligase PIAS3) activates [this gene product] [HPRD, Wang; PMID 14691252]
PIM1 (Serine/threonine-protein kinase pim-1) activates [this gene product] [SIGNOR; PMID 29472550]
ROCK1 (Rho-associated protein kinase 1) acts on [this gene product] [HPRD, PhosphoPoint, SPIKE; PMID 15231748]
SNIP1 (Smad nuclear-interacting protein 1) inhibits [this gene product] [CancerCellMap, Cui2007, HPRD, NetPath, Wang; PMID 10887155]
STRAP (Serine-threonine kinase receptor-associated protein) inhibits [this gene product] [CancerCellMap, Cui2007, HPRD, NetPath, Wang; PMID 10757800]
TUBB (Tubulin beta chain) inhibits [this gene product] [SIGNOR; PMID 17429065]
UBE2D2 (Ubiquitin-conjugating enzyme E2 D2) activates [this gene product] [CancerCellMap, Cui2007, Wang; PMID 10587642]
UBE2D3 (Ubiquitin-conjugating enzyme E2 D3) activates [this gene product] [CancerCellMap, Cui2007, Wang; PMID 10587642]
UCHL5 (Ubiquitin carboxyl-terminal hydrolase isozyme L5) activates [this gene product] [SIGNOR; PMID 16027725]
Signalling regulators without a cited paper, each activates [this gene product]: ACVR1 [KEGG, Wang]; ACVR1B+ACVR2A, ACVR1B+ACVR2B, ACVR1C+ACVR2A, ACVR1C+ACVR2B, TGFBR1+TGFBR2 [KEGG-MEDICUS]; CDK1, CITED1, GPC1, INHBE, PTK6, STK11, TGFB2, TGFB3 [Wang]; CEP43, CHTOP [KEGG]; KAT7 [Cui2007, Wang]; SAR1A [Cui2007, KEGG, Wang]
Signalling regulators without a cited paper, each inhibits [this gene product]: CTBP1, CUL1, HSPA8, NCOR1, RBBP4, RBBP7, RBX1, SAP18, SAP30, SIN3A, SIN3B, SKP1 [Wang]; EPHB2, TGIF2 [KEGG]
Signalling regulators without a cited paper, each acts on [this gene product]: MAP2K3, UHMK1 [PhosphoPoint]; MELK, WNK1 [iPTMnet]; NLK, OXSR1 [PhosphoSite]
E2F4 (Transcription factor E2F4) regulates transcription of [this gene product] [HTRIdb, JASPAR, PAZAR, DoRothEA confidence C; PMID 17531812]
FOXP3 (Forkhead box protein P3) regulates transcription of [this gene product] [HTRIdb, KEGG; PMID 20554955]
KLF10 (Krueppel-like factor 10) induces transcription of [this gene product] [ExTRI, GEREDB, NTNU.Curated; PMID 12244575]
MYC (Myc proto-oncogene protein) induces transcription of [this gene product] [ExTRI, NTNU.Curated; PMID 23825360]
PIN1 (Peptidyl-prolyl cis-trans isomerase NIMA-interacting 1) induces transcription of [this gene product] [GOA; PMID 24964035]
ZNF451 (E3 SUMO-protein ligase ZNF451) represses transcription of [this gene product] [GOA; PMID 24324267]
hsa-miR-148a targets the mRNA of [this gene product] [miRTarBase; PMID 23873106, 25980823, 26106521, 26983401, 32746934]
hsa-miR-155-5p targets the mRNA of [this gene product] [miRTarBase, miRecords; PMID 21036908, 22426647, 37274158, 19650740]
hsa-miR-18a-5p targets the mRNA of [this gene product] [miRTarBase; PMID 24664294, 27641158]
hsa-miR-27a targets the mRNA of [this gene product] [miRTarBase, ncRDeathDB; PMID 28370334, 25166914]
hsa-miR-27a* targets the mRNA of [this gene product] [miRTarBase, ncRDeathDB; PMID 32790210, 25166914]
hsa-miR-128a targets the mRNA of [this gene product] [miRTarBase; PMID 27087048]
hsa-miR-146;hsa-miR-146a targets the mRNA of [this gene product] [miRTarBase; PMID 24892945]
hsa-miR-18b-5p targets the mRNA of [this gene product] [miRTarBase; PMID 23916701]
hsa-miR-200a-3p targets the mRNA of [this gene product] [miRTarBase; PMID 22020340]
hsa-miR-200b-3p targets the mRNA of [this gene product] [miRTarBase; PMID 23492772]
hsa-miR-210-3p targets the mRNA of [this gene product] [miRTarBase; PMID 34109429]
hsa-miR-27b targets the mRNA of [this gene product] [miRTarBase; PMID 28095798]
hsa-miR-323;hsa-miR-323-3p targets the mRNA of [this gene product] [miRTarBase; PMID 26908446]
hsa-miR-329-3p targets the mRNA of [this gene product] [miRTarBase; PMID 31663517]
hsa-miR-3613-3p targets the mRNA of [this gene product] [miRTarBase; PMID 33330073]
hsa-miR-382-3p targets the mRNA of [this gene product] [miRTarBase; PMID 33114016]
hsa-miR-425-5p targets the mRNA of [this gene product] [miRTarBase; PMID 26674378]
hsa-miR-484 targets the mRNA of [this gene product] [miRTarBase; PMID 28286418]
hsa-miR-486-3p targets the mRNA of [this gene product] [miRTarBase; PMID 34080770]
hsa-miR-582-3p targets the mRNA of [this gene product] [miRTarBase; PMID 35386287]
Small molecules without a cited paper, each acts on [this gene product]: 444795, 5460769 [CancerDrugsDB]
Dephosphorylation at Thr8 by CTDSP1 [DEPOD; PMID 17035229, 17085434]; CTDSPL [DEPOD; PMID 17035229, 17085434]; CTDSP2 [DEPOD; PMID 17035229, 17085434]
Phosphorylation at Thr8 by MAPK3 [BEL-Large-Corpus, HPRD, KEA, NCI-PID, PhosphoNetworks, PhosphoSite, REACH, SIGNOR, dbPTM, phosphoELM; PMID 11027280, 12193595, 18491316, 18691976, 19413330, 19651622, 20068231, 17081983, 10197981, 15212693, 19115199, 32210029, 9620846]; MAP2K1 [KEA; PMID 11027280, 12193595, 17081983]; CDK2 [KEA, RLIMS-P, SIGNOR; PMID 17570479, 19201832]
Acetylation at Lys19 by EP300 [SIGNOR; PMID 17074756]; CREBBP [SIGNOR; PMID 17074756]; KAT2B [SIGNOR; PMID 17074756]
Phosphorylation at Ser110 by CAMK2A [HPRD, KEA, NCI-PID, PhosphoSite, SIGNOR; PMID 11027280]
Phosphorylation at Thr197 by GRK2 [PhosphoSite]
Dephosphorylation at Thr220 by CTDSP1 [SIGNOR; PMID 17035229]; CTDSPL [SIGNOR; PMID 17035229]; CTDSP2 [SIGNOR; PMID 17035229]
Phosphorylation at Thr220 by MAPK3 [BEL-Large-Corpus, HPRD, KEA, NCI-PID, PhosphoNetworks, PhosphoSite, SIGNOR, phosphoELM; PMID 11027280, 12193595, 10197981, 15212693, 19115199, 9620846]; MAPK1 [HPRD, KEA, NCI-PID, PhosphoSite, SIGNOR, phosphoELM; PMID 10197981, 11027280, 12193595, 9620846]; MAP2K1 [KEA; PMID 10197981, 11027280]; CTDSP1 [NCI-PID, SIGNOR; PMID 17035229]; CTDSPL [NCI-PID, SIGNOR; PMID 17035229]; CTDSP2 [NCI-PID, SIGNOR; PMID 17035229]; OXSR1 [PhosphoSite]
Phosphorylation at Ser240 by CAMK2B [dbPTM; PMID 11879191]; CAMK2A [HPRD, KEA, NCI-PID, PhosphoSite, SIGNOR; PMID 11027280]
Dephosphorylation at Ser245 by CTDSP1 [DEPOD, SIGNOR; PMID 17035229, 17085434]; CTDSPL [DEPOD, SIGNOR; PMID 17035229, 17085434]; CTDSP2 [DEPOD, SIGNOR; PMID 17035229, 17085434]
Phosphorylation at Ser245 by MAPK3 [BEL-Large-Corpus, HPRD, KEA, NCI-PID, PhosphoNetworks, PhosphoSite, SIGNOR, phosphoELM; PMID 11027280, 12193595, 10197981, 15212693, 19115199, 9620846]; MAPK1 [HPRD, KEA, NCI-PID, PhosphoSite, SIGNOR, phosphoELM; PMID 10197981, 11027280, 12193595, 9620846]; MAP2K1 [KEA; PMID 10197981, 11027280]; CDK2 [KEA, PhosphoSite; PMID 17570479]; CTDSP1 [NCI-PID, SIGNOR; PMID 17035229]; CTDSPL [NCI-PID, SIGNOR; PMID 17035229]; CTDSP2 [NCI-PID, SIGNOR; PMID 17035229]; MELK [PhosphoSite]
Dephosphorylation at Ser250 by CTDSP1 [DEPOD, SIGNOR; PMID 17035229, 17085434]; CTDSPL [DEPOD, SIGNOR; PMID 17035229, 17085434]; CTDSP2 [DEPOD, SIGNOR; PMID 17035229, 17085434]
Phosphorylation at Ser250 by MAPK3 [BEL-Large-Corpus, HPRD, KEA, NCI-PID, PhosphoNetworks, PhosphoSite, SIGNOR, phosphoELM; PMID 11027280, 12193595, 10197981, 15212693, 19115199, 9620846]; MAPK1 [HPRD, KEA, NCI-PID, PhosphoSite, SIGNOR, phosphoELM; PMID 10197981, 11027280, 12193595, 9620846]; MAP2K1 [KEA; PMID 10197981, 11027280]; CDK2 [KEA, PhosphoSite; PMID 17570479]; CTDSP1 [NCI-PID, SIGNOR; PMID 17035229]; CTDSPL [NCI-PID, SIGNOR; PMID 17035229]; CTDSP2 [NCI-PID, SIGNOR; PMID 17035229]; NLK [PhosphoSite]
Dephosphorylation at Ser255 by CTDSP1 [DEPOD, SIGNOR; PMID 17035229, 17085434]; CTDSPL [DEPOD, SIGNOR; PMID 17035229, 17085434]; CTDSP2 [DEPOD, SIGNOR; PMID 17035229, 17085434]
Phosphorylation at Ser255 by MAPK3 [BEL-Large-Corpus, KEA, NCI-PID, PhosphoNetworks, PhosphoSite, SIGNOR, phosphoELM; PMID 11027280, 12193595, 10197981, 15212693, 19115199, 9620846]; MAPK1 [NCI-PID, PhosphoSite, SIGNOR, phosphoELM; PMID 12193595, 9620846]; CDK2 [KEA, PhosphoSite; PMID 17570479]; CTDSP1 [NCI-PID, SIGNOR; PMID 17035229]; CTDSPL [NCI-PID, SIGNOR; PMID 17035229]; CTDSP2 [NCI-PID, SIGNOR; PMID 17035229]; MAP2K1 [KEA; PMID 11027280]
Phosphorylation at Ser260 by CAMK2A [HPRD, KEA, NCI-PID, PhosphoSite, SIGNOR; PMID 11027280]
Phosphorylation at Ser417 by PAK2 [PhosphoSite, REACH, Sparser; PMID 22393057, 25332839, 31586040, 32210029]
Phosphorylation at Ser464 by TGFBR1 [BEL-Large-Corpus, HPRD, KEA, PhosphoSite, phosphoELM; PMID 9346908, 9892009, 15134444, 9136927, 15212693, 8980228]; ACVR1B [HPRD, KEA, PhosphoSite, phosphoELM; PMID 9892009, 9346908]; BMPR1B [HPRD, PhosphoSite, phosphoELM; PMID 9136927]; PAK2 [PhosphoSite]
Phosphorylation at Ser465 by TGFBR1 [HPRD, KEA, PhosphoSite, REACH, SIGNOR, Sparser, phosphoELM; PMID 9346908, 9892009, 15134444, 9136927, 23221174, 26057631, 27808010, 30093905, 8980228]; ACVR1B [HPRD, KEA, PhosphoSite, phosphoELM; PMID 9892009, 9346908]; BMPR1B [HPRD, PhosphoSite, phosphoELM; PMID 9136927]; PAK2 [PhosphoSite]
Phosphorylation at Ser467 by TGFBR1 [HPRD, KEA, PhosphoSite, REACH, RLIMS-P, SIGNOR, Sparser, phosphoELM; PMID 9346908, 9892009, 9136927, 9346966, 23221174, 26057631, 27808010, 15134444, 8980228]; BMPR1B [HPRD, PhosphoSite, phosphoELM; PMID 9136927]; ACVR1B [HPRD, KEA, PhosphoSite, phosphoELM; PMID 9892009]; PAK2 [PhosphoSite]
Binding partners, no direction known: ABTB1 [HPRD, SPIKE; PMID 15231748]; AFDN [HPRD, SPIKE; PMID 15231748]; AKT1 [HPRD, Lit-BM-17; PMID 16362038, 24412244]; ANAPC2 [HPRD, SPIKE; PMID 15231748]; ANK3 [HINT, HPRD, Lit-BM-17, SPIKE; PMID 20195357, 15231748]; ANTXR2 [HPRD, SPIKE; PMID 15231748]; AXIN1 [HPRD, NetPath; PMID 11438668]; BAZ1A [HPRD, SPIKE; PMID 15231748]; BPTF [SPIKE; PMID 18974875]; BTBD2 [HPRD, SPIKE; PMID 15231748]; CDC16 [CancerCellMap, Cui2007, HPRD, NetPath, SPIKE, Wang; PMID 11691834]; CDC27 [CancerCellMap, Cui2007, HPRD, NetPath, SPIKE, Wang; PMID 11691834]; CDK1 [KEGG]; CDKN2B [KEGG]; CISH [HPRD, SPIKE; PMID 15231748]; COL1A1 [KEGG]; COPS5 [HPRD, SPIKE; PMID 15231748, 16713569]; CPAP [KEGG]; CTNNB1 [CancerCellMap, HPRD, InnateDB, SPIKE, Wang; PMID 12000714, 18952601]; CUL5 [HPRD, SPIKE; PMID 15231748]; CYP11A1 [HPRD, SPIKE; PMID 15231748]; DCUN1D1 [HPRD, SPIKE; PMID 15231748]; DENND2B [HPRD, SPIKE; PMID 15231748]; DLG1 [Cui2007, Wang]; DNAJC7 [HPRD, SPIKE; PMID 15231748]; DVL1 [Cui2007, HPRD, NetPath, SPIKE, Wang; PMID 12650946, 15888125]; EEF1A1 [Cui2007, HPRD, SPIKE, Wang; PMID 15231748]; EID2 [CancerCellMap, Cui2007, HPRD, NetPath, SPIKE, Wang; PMID 14612439]; EIF3L [HPRD, SPIKE; PMID 15231748]; EPS8 [Cui2007, Wang]
Binding partners, no direction known: ESR1 [BioGRID, CancerCellMap, HPRD, NetPath, SPIKE, Wang; PMID 11555647]; FOXG1 [HPRD, Wang; PMID 11387330]; FOXO1 [KEGG, Wang]; FOXO3 [CancerCellMap, HPRD, NetPath, Wang; PMID 15084259]; GATAD2B [HPRD, SPIKE; PMID 15231748]; GRIP1 [Cui2007, Wang]; IL23R [KEGG]; JUN [HINT, HPRD, Lit-BM-17, NetPath; PMID 20195357, 25609649, 10220381, 11371641]; KHDRBS1 [HPRD, SPIKE; PMID 15231748]; KPNB1 [HPRD, SPIKE; PMID 15231748]; LAMA5 [HPRD, SPIKE; PMID 15231748]; MED15 [HPRD, SPIKE; PMID 12167862]; MED6 [HPRD, SPIKE; PMID 12167862]; NAGK [HPRD, SPIKE; PMID 15231748]; NCOA2 [Cui2007, Wang]; NCOA6 [HPRD, SPIKE; PMID 15231748]; NFYC [HPRD, NetPath, SPIKE, Wang; PMID 12023901]; NOTCH4 [HPRD, InnateDB; PMID 16007227]; OS9 [HPRD, SPIKE; PMID 15231748]; PAPOLA [HPRD, SPIKE; PMID 15231748]; PAPPA [HPRD, SPIKE; PMID 15231748]; PARD3 [Cui2007, HPRD, NetPath, SPIKE, Wang; PMID 12650946]; PAX2 [Cui2007, Wang]; PEX19 [HPRD, SPIKE; PMID 15231748]; PIAS4 [HPRD, Lit-BM-17; PMID 12904571, 12815042]; PIN1 [HINT, InnateDB; PMID 19122240, 19920136, 21685363]; PLIN3 [HPRD, SPIKE; PMID 15231748]; PPP2R1A [HPRD, SPIKE; PMID 15231748]; PRKAR1A [HPRD, SPIKE; PMID 15231748]; PSAP [HPRD, SPIKE; PMID 15231748, 16713569]
Binding partners, no direction known: PSMD11 [HPRD, SPIKE; PMID 15231748]; PSMD8 [HPRD, SPIKE; PMID 15231748]; RALB [Cui2007, Wang]; RAN [HINT, HPRD; PMID 20195357, 15761153]; RANBP9 [HPRD, SPIKE; PMID 15231748]; RARB [HPRD, SPIKE; PMID 15231748]; RNF123 [HPRD, SPIKE; PMID 15231748]; ROR1 [KEGG]; ROR2 [KEGG]; RORA [KEGG]; RORC [KEGG]; RPS14 [HPRD, SPIKE; PMID 15231748, 16713569]; RPS27A [HPRD, SPIKE; PMID 15231748, 15761153]; RUNX2 [CancerCellMap, Cui2007, HPRD, NetPath, SPIKE, Wang; PMID 10531362]; RXRA [HPRD, SPIKE; PMID 15231748]; SLC12A9 [KEGG]; SNAPIN [HPRD, SPIKE; PMID 15231748]; SNRNP70 [HPRD, SPIKE; PMID 15231748]; SNW1 [CancerCellMap, Cui2007, HPRD, IntAct, Lit-BM-17, NetPath, SPIKE, Wang; PMID 11278756, 18729074]; SQSTM1 [HPRD, InnateDB; PMID 15761153]; SRI [HPRD, SPIKE; PMID 15231748]; ST13 [HPRD, SPIKE; PMID 15231748]; STAMBPL1 [CancerCellMap, Cui2007, HPRD, InnateDB, NetPath, SPIKE, Wang; PMID 14728725]; TBC1D1 [HPRD, SPIKE; PMID 15231748]; TGM2 [HPRD, SPIKE; PMID 15231748]; TP53 [BioGRID, CancerCellMap, HINT, HPRD, IntAct, Lit-BM-17, NetPath, SPIKE, Wang; PMID 19580641, 12732139, 19345189, 25670079, 25241761, 23687300]; TP63 [HINT, SPIKE; PMID 19345189, 21741598]; TP73 [CancerCellMap, HPRD, NetPath, SPIKE, Wang; PMID 12732139]; TRIM62 [HPRD, SPIKE; PMID 15231748]; TSC2 [HPRD, InnateDB; PMID 15066998]
Binding partners, no direction known: UBA52 [HPRD, SPIKE; PMID 15231748, 15761153]; UBE2D1 [Cui2007, Wang]; UBR5 [HPRD, SPIKE; PMID 15231748]; WWP2 [HINT, InnateDB, IntAct; PMID 21258410, 18729074]; ZEB1 [CancerCellMap, Cui2007, HPRD, NetPath, SPIKE, Wang; PMID 12743038]; ZMYND11 [HPRD, SPIKE; PMID 15231748]; ZNF41 [HPRD, SPIKE; PMID 15231748]; ZNHIT6 [HPRD, SPIKE; PMID 15231748]

Intercellular roles and location: intracellular
SIGNOR pathways: GPCR_HCC; Hepatocellular Tumor; Multiple sclerosis; Pancreatic ductal adenocarcinoma (PDA); TGF-beta Signaling; myCAF signaling in PDAC
NetPath pathways: Advanced glycation end-products (AGE/RAGE); Alpha6 Beta4 Integrin; Epidermal growth factor receptor (EGFR); Transforming growth factor beta (TGF-beta) receptor; Tumor necrosis factor (TNF) alpha
SignaLink pathways: Receptor tyrosine kinase; TGF; WNT

Target: SMAD2
Identifier: Q15796
Protein name: SMAD family member 2